Protective role of Trem2 in different models of myocardial injury
The various roles of TREM2 in cardiovascular disease. Shuai Wang, et al. Front Immunol. 2025;16(NA). PMC11903262, F2

Protective role of Trem2 in different models of myocardial injury. After myocardial infarction, Trem2hi macrophage is responsible for efferocytosis of apoptotic and necrotic cardiomyocytes. Efferocytosis-dependent activation of TREM2-SYK-SMAD signaling pathway remold the metabolism of macrophage and promote section of itaconate, inhibiting the apoptosis of cardiomyocytes in an ischemic environment, promoting the proliferation of fibroblasts, and suppressing inflammation. Specific knocking out Trem2 in macrophage (LysMCreTREMflox/flox, also termed Mac-TREM2 KO) resulted in impaired clearance of necrotic/apoptotic cell after MI, less fibrosis generation, reduced wall thickness and LVEF. In sepsis-induced cardiomyopathy, TREM2hi macrophage contribute to the maintaining of mitochondrial homeostasis and recovery of cardiac function through the scavenging of defective mitochondria. Mice with complete knockout of the TREM2 gene (TREM2-/–C57BL/6J) resulted in accumulation of damaged mitochondria in the extracellular space of cardiomyocyte and exacerbated cardiac function in sepsis. In animal model of DOCA-salt induced hypertensive HFpEF, TREM2 expression was significantly upregulated in macrophage. Deletion of Trem2 (TREM2-/–C57BL/6J) lead to exacerbated cardiac hypertrophy and diastolic dysfunction, reduced capillary density, reduced expression of proangiogenic genes and increased expression of proinflammatory cytokines in macrophage. AMI, acute myocardial infarction; DOCA, deoxycorticosterone acetate; HFpEF, heart failure with preserved ejection fraction; LAD, left anterior descending coronary artery; MDMs, monocyte derived macrophages; cMac, cardiac macrophage; LVEF, left ventricular ejection fraction; PI3K, phosphoinositide 3-kinase; SYK, signaling molecules spleen tyrosine kinase; Trem2, triggering receptor expressed on myeloid cells-2

Candidate Homo sapiens genes, from OCR of the figure and alias matching: TREM2, SYK, MICE, IL10
